CLK4 (CDC-like kinase 4)
Signalling relations curated in SPIKE. Organism: Homo sapiens.

- Interacts with: UBL5 (Y2H) [PMID 17145710]